Macrophage Polarization, Metabolic Reprogramming, and Inflammatory Effects in Ischemic Heart Disease
Macrophage Polarization, Metabolic Reprogramming, and Inflammatory Effects in Ischemic Heart Disease. Xiaoqian Sun, et al. Front Immunol. 2022;13:934040. PMC9339672, F1

Metabolic and inflammatory characteristics of macrophages. M1 macrophages possess pro-inflammatory properties, disrupt the TCA, inhibit OXPHOS, undergo aerobic glycolytic processes, and activate multiple pro-inflammatory genes. M2 macrophages have pro-inflammatory properties; possess an intact tricarboxylic acid cycle, enhanced oxidative phosphorylation, and fatty acid oxidation processes; and secrete SPMs to promote inflammation resolution. Acetyl-CoA, acetyl-coenzyme A; ADP, adenosine diphosphate; ATP, adenosine triphosphate; FAO, fatty acid oxidation; G6P, glucose 6-phosphate; IDH, isocitrate dehydrogenase; NADH, nicotinamide adenine dinucleotide; OXPHOS, oxidative phosphorylation; PPP, pentose phosphate pathway; SDH, succinate dehydrogenase; SPMs, specialized pro-resolving mediators; TCA, tricarboxylic acid.

Automatic matches of the figure's words to Homo sapiens gene names (unchecked): SON, GPR32, GPR18
